Organism: Mycobacterium tuberculosis (strain F11)

Member: Proteasome-associated ATPase, gene mpa (TBFG_12147), UniProt A5WP89
  Function: ATPase which is responsible for recognizing, binding, unfolding and translocation of pupylated proteins into the bacterial 20S proteasome core particle. May be essential for opening the gate of the 20S proteasome via an interaction with its C-terminus, thereby allowing substrate entry and access to the site of proteolysis. Thus, the C-termini of the proteasomal ATPase may function like a 'key in a lock' to induce gate opening and therefore regulate proteolysis.
  Evidence for the pathway: by sequence model
Member: Pup--protein ligase, gene pafA (TBFG_12132), UniProt A5WP74, EC 6.3.1.19
  ATP + [prokaryotic ubiquitin-like protein]-L-glutamate + [protein]-L-lysine = ADP + phosphate + N(6)-([prokaryotic ubiquitin-like protein]-gamma-L-glutamyl)-[protein]-L-lysine.
  Evidence for the pathway: by sequence model
Member: Proteasome subunit alpha, gene prcA (TBFG_12141), UniProt A5WP83
  Regulation: The formation of the proteasomal ATPase ARC-20S proteasome complex, likely via the docking of the C-termini of ARC into the intersubunit pockets in the alpha-rings, may trigger opening of the gate for substrate entry. Interconversion between the open-gate and close-gate conformations leads to a dynamic regulation of the 20S proteasome proteolysis activity.
  Location: Cytoplasm
  Function: Component of the proteasome core, a large protease complex with broad specificity involved in protein degradation.
  Evidence for the pathway: by sequence model
Member: Proteasome subunit beta, gene prcB (TBFG_12142), UniProt A5WP84, EC 3.4.25.1
  Cleavage of peptide bonds with very broad specificity.
  Regulation: The formation of the proteasomal ATPase ARC-20S proteasome complex, likely via the docking of the C-termini of ARC into the intersubunit pockets in the alpha-rings, may trigger opening of the gate for substrate entry. Interconversion between the open-gate and close-gate conformations leads to a dynamic regulation of the 20S proteasome proteolysis activity.
  Location: Cytoplasm
  Evidence for the pathway: by sequence model

Pathway: proteasomal Pup-dependent pathway (protein degradation) in Mycobacterium tuberculosis (strain F11).
